Text mining of the figure suggests these Homo sapiens genes: CADM1, FRMD6, SAV1, MST1, YAP1
Text mining of the figure suggests these Mus musculus genes: Cadm1, Frmd6, Sav1, Mst1, Yap1

Caption: In lung adenocarcinoma, CADM1 participates in the Hippo pathway, thereby regulating cell proliferation and contact inhibition. CADM1 forms a scaffold protein complex with NF2, KIBRA, SAV1, etc., recruits MST1/2 and LATS1/2 kinases to the cell membrane to activate the Hippo pathway, and then moves to the cytoplasm or nucleus after phosphorylation to inactivate YAP1 and inhibit the transcription of its target genes, thereby inhibiting cell proliferation.
Paper: Functional and Clinical Characteristics of Cell Adhesion Molecule CADM1 in Cancer. Hongxu Li, et al. Front Cell Dev Biol. 2021;9:714298. PMC8361327, F1
Pathway figure: Functional and Clinical Characteristics of Cell Adhesion Molecule CADM1 in Cancer
